tripartite motif-containing protein 75
KEGG ortholog K12037
Symbol: TRIM75

Functional classification
- KEGG Orthology (KO) > Brite Hierarchies > Protein families: genetic information processing > Ubiquitin system
- Ubiquitin system > Ubiquitin ligases (E3) > Single Ring-finger type E3 > TRIM/RBCC proteins

Genes in model organisms
- Homo sapiens (human): TRIM75
- Mus musculus (house mouse): Trim75

References
- Meroni G and Diez-Roux G. TRIM/RBCC, a novel class of 'single protein RING finger' E3 ubiquitin ligases. Bioessays 27:1147-57 (2005) doi:10.1002/bies.20304
- Jin Z et al. Efficient Gene Knockdown in Mouse Oocytes through Peptide Nanoparticle-Mediated SiRNA Transfection. PLoS One 11:e0150462 (2016) doi:10.1371/journal.pone.0150462
